An enzyme

Reaction:
- ATP + 3-oxoisoapionate = ADP + 3-oxoisoapionate 4-phosphate

Reactions in KEGG:
- ATP + 3-Oxoisoapionate <=> ADP + 3-Oxoisoapionate 4-phosphate (R12616)

Substrates:
- ATP; 3-oxoisoapionate

Products:
- ADP; 3-oxoisoapionate 4-phosphate

Name of this enzyme: 3-oxoisoapionate kinase
EC 2.7.1.231
Class: Transferases > Transferring phosphorus-containing groups > Phosphotransferases with an alcohol group as acceptor
Systematic name: ATP:3-oxoisoapionate 4-phosphotransferase
Also called: oiaK (gene name)

Comment:
- The enzyme, characterized from several bacterial species, participates in the degradation of D-apionate. Stereospecificity of the product, 3-oxoisoapionate 4-phosphate, has not been determined.

Orthologs:
- 3-oxoisoapionate kinase (oiaK, K23247)

History:
- EC 2.7.1.231 created 2020

References:
- Carter MS et al. Functional assignment of multiple catabolic pathways for D-apiose. Nat Chem Biol 14:696-705 (2018) PMID:29867142
